MNXR160205: Release of oxypurinol into portal blood

Reaction: PMF [side 1] + alloxanthine [side 1] = PMF [side 2] + alloxanthine [side 2]
Mass and charge balanced. Transport between compartments.

The same reaction in each source database:
- BiGG OXYPtepv (Release of oxypurinol into portal blood): H+ [extracellular] + Oxypurinol [extracellular] = H+ [cytosol] + Oxypurinol [cytosol]
- VMH OXYPtepv: h [cytosol] + oxypurinol [cytosol] => h [extracellular] + oxypurinol [extracellular]
